ATP2B4: pathway-derived functional interactions
Reactome functional interaction network. Organism: Homo sapiens.

- ATP2B4 acts on [activation] PLN, PRKACA, TNNI3.
- ATP2B4 is acted on by [expression control] STAT3.
- ATP2B4 is functionally linked, without direction, to [same complex, shared input] NOS1.